Target: KDF1
Organism: Homo sapiens
Identifier: Q8NAX2
Protein name: Keratinocyte differentiation factor 1

Regulation collected from pathway and interaction resources:
- AR (Androgen receptor) regulates transcription of KDF1 [HTRIdb; PMID 20610535]
- ESR2 (Estrogen receptor beta) regulates transcription of KDF1 [PAZAR; PMID 21235772]

Intercellular roles and location: intracellular